Gprc5c (MGI:MGI:1917605)
Organism: Mus musculus
Type: Gene Ontology causal activity model

Other statements:
- Gprc5c (located in mitochondrion (part of brain)) [PMID 14651853]
- Gprc5c (located in mitochondrion (part of heart)) [PMID 14651853]
- Gprc5c (located in mitochondrion (part of liver)) [PMID 14651853]
- Gprc5c (located in mitochondrion (part of metanephros)) [PMID 14651853]
- Gprc5c (part of signaling receptor complex) [PMID 23382219]